Reaction: NAD(P) + (1R,6S)-1,6-dihydroxy-4-methylcyclohexa-2,4-diene-1-carboxylate = CO2 + NAD(P)H + 4-methylcatechol
Not balanced or not checked.
Compounds:
- NAD(P) (MNXM137; metacycM:NAD-P-OR-NOP), C21H25N7O14P2*, charge -1, SMILES [*]O[C@@H]1[C@H](O)[C@@H](COP(=O)([O-])OP(=O)([O-])OC[C@H]2O[C@@H]([N+]3=CC=CC(C(N)=O)=C3)[C@H](O)[C@@H]2O)O[C@H]1N1C=NC2=C(N)N=CN=C21
- (1R,6S)-1,6-dihydroxy-4-methylcyclohexa-2,4-diene-1-carboxylate (MNXM3734; chebi:58768), C8H9O4, charge -1, SMILES CC1=C[C@H](O)[C@@](O)(C(=O)[O-])C=C1
- CO2 (MNXM13; chebi:16526), CO2, charge 0, SMILES O=C=O
- NAD(P)H (MNXM162231; metacycM:NADH-P-OR-NOP), C21H26N7O14P2*, charge -2, SMILES [*]O[C@@H]1[C@H](O)[C@@H](COP(=O)([O-])OP(=O)([O-])OC[C@H]2O[C@@H](N3C=CCC(C(N)=O)=C3)[C@H](O)[C@@H]2O)O[C@H]1N1C=NC2=C1N=CN=C2N
- 4-methylcatechol (MNXM961; chebi:17254), C7H8O2, charge 0, SMILES CC1=CC(O)=C(O)C=C1

The same reaction in each source database:
- MetaCyc: NAD(P)+ + cis-1,2-dihydroxy-4-methylcyclohexa-3,5-diene-1-carboxylate = CO2 + NAD(P)H + 4-methylcatechol
- ModelSEED: 4-Methylcyclohexa-3,5-diene-1,2-cis-diol-1-carboxylic acid + NAD-P-OR-NOP = CO2 + 4-Methylcatechol + NADH-P-OR-NOP

Names: cis-1,2-dihydroxy-4-methylcyclohexa-3,5-diene-1-carboxylate:NAD(P)+ oxidoreductase (decarboxylating); 1.3.1.67-RXN.c; cis-1,2-dihydroxy-4-methylcyclohexa-3,5-diene-1-carboxylate dehydrogenase
EC numbers: 1.3.1.67 (cis-1,2-dihydroxy-4-methylcyclohexa-3,5-diene-1-carboxylate dehydrogenase)
Source identifiers: MetaCyc 1.3.1.67-RXN, ModelSEED rxn17222
MetaNetX MNXR114970
